Organism: Rattus norvegicus
Source: PhosphoSitePlus kinase-substrate dataset
Notation: residue and position, then seven residues on each side, with modifiable residues in lower case

Substrates (2):
- Acly (ATP citrate lyase): H759 SSEVQFGhAGACANQ in Ligase_CoA (in vitro, human kinase)
- Aldoc (aldolase, fructose-bisphosphate C): D319 SAWRGQRdNAGAATE in Glycolytic (in vitro)

Kinase: Nme1 (NME/NM23 nucleoside diphosphate kinase 1)
